MDM2-MDM4-TP53 complex
Homo sapiens, CORUM

Results indicate that, in unstressed cells,RYBP probably regulates the stability of p53 by forming a MDM2-MDM4-TP53 complex that prevents the association between MDM2 and p53, thereby inhibiting the E3 ligase of MDM2 from ubiquitinating p53.

Functions: regulation of protein stability
Cell line: A549 cells
Purification: anti tag coimmunoprecipitation
Reference: PMID 19098711

Subunits (3):
- TP53 (tumor protein p53): Cellular tumor antigen p53
- MDM2 (MDM2 proto-oncogene): E3 ubiquitin-protein ligase Mdm2
- MDM4 (MDM4 regulator of p53): Protein Mdm4
